Dhps (MGI:MGI:2683592)
GO-CAM causal activity model. Organism: Mus musculus.

Annotated activities:
- Dhps has deoxyhypusine synthase activity [GO_REF:0000008]
- Dhps acts causally upstream of or within positive regulation of T cell proliferation [PMID 24196968]
- Dhps acts causally upstream of or within peptidyl-hypusine biosynthetic process [PMID 24196968]
- Dhps acts causally upstream of or within glucose homeostasis [PMID 24196968]